Profiling Germinal Center-like B Cell Responses to Conjugate Vaccines Using Synthetic Immune Organoids
Profiling Germinal Center-like B Cell Responses to Conjugate Vaccines Using Synthetic Immune Organoids. Tyler D. Moeller, et al. ACS Cent Sci. 2023 Apr 26;9(4):787-804. PMC10141597, F1

Experimental framework for profiling GC-like B cell responses to glycoconjugate vaccine candidates. (a) Schematic of strategies for preparing designer glycoconjugate vaccine candidates (left) and evaluating their immunogenicity in mice and in synthetic immune organoids (right). Glycoengineered bacteria enable the assembly of a single O-PS repeat unit (a tetrasaccharide structure in the case of F. tularensis Schu S4) on a undecaprenol lipid carrier in the cytoplasmic membrane, which is subsequently flipped into the periplasm and polymerized to form variable-length O-PS antigens by the endogenous Wzx flippase and Wzy O-antigen polymerase Wzy, respectively. In the presence of C. jejuni PglB (CjPglB), the lipid-linked O-PS is site-specifically transferred to asparagine residues in recombinant carrier proteins bearing a DQNAT motif. Schematic created with BioRender.com. (b) Immunoblot analysis of purified carrier proteins derived from E. coli CLM24 cells carrying a plasmid encoding either MBP4xDQNAT or CRM1974xDQNAT along with plasmid pGAB2 encoding the FtO-PS biosynthetic pathway and with (+) or without (−) plasmid pMAF10 encoding CjPglB as indicated. Blots were probed with anti-FLAG antibody to detect acceptor proteins (green signal) and FB11 antibody to detect FtO-PS antigens (red signal). Images depict an overlay of anti-FLAG and FB11 blots. Arrows denote aglycosylated (agly) and multiply glycosylated (gly) forms of MBP4xDQNAT and CRM1974xDQNAT. Molecular weight (MW) markers are indicated on the left. Results are representative of three biological replicates.

Candidate Homo sapiens genes, from OCR of the figure and alias matching: BCR, CD40, MBP
